prefoldin subunit 4
KEGG ortholog K09550
Symbol: PFDN4

[Functional classification]
* KEGG Orthology (KO) > Brite Hierarchies > Protein families: genetic information processing > Chaperones and folding catalysts
* Chaperones and folding catalysts > Heat shock proteins > GimC

[Genes in model organisms]
* Homo sapiens (human): PFDN4
* Mus musculus (house mouse): Pfdn4
* Drosophila melanogaster (fruit fly): Pfdn4
* Caenorhabditis elegans (nematode): pfd-4
* Saccharomyces cerevisiae (budding yeast): GIM3
* Arabidopsis thaliana (thale cress): AIP3
* Rattus norvegicus (rat): Pfdn4
* Danio rerio (zebrafish): pfdn4
* Schizosaccharomyces pombe (fission yeast): pfd4
* Oryza sativa japonica (Japanese rice): 4333507

[References]
* Vainberg IE et al. Prefoldin, a chaperone that delivers unfolded proteins to cytosolic chaperonin. Cell 93:863-73 (1998) PMID:9630229
